# mannose-6-phosphate isomerase (PMI1, UniProt Q9M884)

Organism: Arabidopsis thaliana
Cofactors: Zinc (II) ion
EC: 5.3.1.8

## Reactions catalysed
β-D-Fructose 6-phosphate <=> Mannose 6-phosphate

## Function
Mannose-6-phosphate isomerase is an enzyme found in the cytosol that catalyzes the interconversion of beta-D-fructose 6-phosphate and D-mannose 6-phosphate. It requires a zinc ion as a cofactor. In Arabidopsis thaliana, it is encoded by 2 genes (PMI1, PMI2 ).